Pectin degradation in Chamaecyparis obtusa (Hinoki false-cypress) (Retinospora obtusa)

Class: Glycan metabolism

Sub-pathway: 2-dehydro-3-deoxy-D-gluconate from pectin
Step 2 of 5: Pectate lyase 1, UniProt Q96385, EC 4.2.2.2
  Eliminative cleavage of (1->4)-alpha-D-galacturonan to give oligosaccharides with 4-deoxy-alpha-D-galact-4-enuronosyl groups at their non-reducing ends.
  Cofactors: Ca(2+)
